MNXR153459: pimelyl-[acyl-carrier protein]-methyl-ester:NADP+ oxidoreductase

Reaction: NADP(+) + Pimeloyl-[acyl-carrier protein] methyl ester = Enoylpimeloyl-[acp] methyl ester + NADPH
Not balanced or not checked.
EC numbers: 1.3.1.10 (enoyl-[acyl-carrier-protein] reductase (NADPH, Si-specific))

The same reaction in each source database:
- KEGG R10122 (pimelyl-[acyl-carrier protein]-methyl-ester:NADP+ oxidoreductase): Enoylpimeloyl-[acp] methyl ester + NADPH + H+ <=> Pimeloyl-[acyl-carrier protein] methyl ester + NADP+
